deoxynucleoside triphosphate triphosphohydrolase SAMHD1 (EC 3.1.5.-): catalytic mechanism

Sterile α-motif/histidine-aspartate domain-containing protein (SAMHD1) is a homo-tetrameric GTP/dGTP-activated dNTPase which catalyses the conversion of dNTP into 2'-deoxynucleoside and triphosphate. The enzyme interconverts between an inactive monomeric or dimeric form and a dGTP/GTP-induced active tetrameric form. SAMHD1 is ubiquitously expressed in various human organs. SAMHD1 plays an important role in human innate immunity, autoimmunity and cell cycle control. It blocks retroviral infections (including HIV) and transposition of endogenous retroelements as well as preventing infections from certain DNA viruses.
Reference protein: Deoxynucleoside triphosphate triphosphohydrolase SAMHD1, SAMHD1 (Q9Y3Z3) of Homo sapiens (Human)
Reaction: 2'-deoxyribonucleoside 5'-triphosphate(4-) (CHEBI:61560) + water (CHEBI:15377) => 2'-deoxyribonucleoside (CHEBI:18274) + hydron (CHEBI:15378) + triphosphate(5-) (CHEBI:18036)

Catalytic residues:
- Arg366 (Arg366 in PDB 4bzc chain A, CATH 1.10.3210.10): hydrogen bond donor
- Lys312 (Lys312 in PDB 4bzc chain A, CATH 1.10.3210.10): hydrogen bond donor
- Asp311 (Asp311 in PDB 4bzc chain A, CATH 1.10.3210.10): metal ligand
- His167 (His167 in PDB 4bzc chain A, CATH 1.10.3210.10): metal ligand
- His206 (His206 in PDB 4bzc chain A, CATH 1.10.3210.10): metal ligand
- Asp207 (Asp207 in PDB 4bzc chain A, CATH 1.10.3210.10): metal ligand
- His233 (His233 in PDB 4bzc chain A, CATH 1.10.3210.10): metal ligand
- His210 (His210 in PDB 4bzc chain A, CATH 1.10.3210.10): hydrogen bond donor
- His215 (His215 in PDB 4bzc chain A, CATH 1.10.3210.10): electrostatic stabiliser, hydrogen bond donor, proton donor
- Asp218 (Asp218 in PDB 4bzc chain A, CATH 1.10.3210.10): electrostatic stabiliser, hydrogen bond acceptor
- Asp319 (Asp319 in PDB 4bzc chain A, CATH 1.10.3210.10): hydrogen bond acceptor
- Gln149 (Gln149 in PDB 4bzc chain A, CATH 1.10.3210.10): hydrogen bond donor

Mechanism proposal 1 (rating 3 of 3): In the active configuration, a water molecule bridges an Fe2+ ion and an Mg2+ ion in a bi-metallic centre. This facilitates partial dissociation to hydroxide at neutral pH which then performs a nucleophilic attack at Pα. Inversion at Pα and breakage of the Pα-O5' bond results in incorporation of the hydroxide into the triphosphate product and release of the 2'-deoxynucleoside. His215 acts to stabilise evolving negative charge and donates a proton to the leaving 2'-deoxynucleoside.
Step 1. The hydroxide formed by coordination in the bimetallic centre performs a nucleophilic attack at Pα, inducing breakage of the Pα-O5' bond. His215 protonates the 2'-deoxynucleoside leaving group.
Chemical components: overall product formed, bimolecular nucleophilic substitution, proton relay, assisted tautomerisation (not keto-enol), coordination to a metal ion, overall reactant used, proton transfer
References: Crystal structures of SAMHD1 inhibitor complexes reveal the mechanism of water-mediated dNTP hydrolysis. (PMID:32576829); Structural Insights into the High-efficiency Catalytic Mechanism of the Sterile α-Motif/Histidine-Aspartate Domain-containing Protein. (PMID:26438820); Probing the Catalytic Mechanism and Inhibition of SAMHD1 Using the Differential Properties of Rp- and Sp-dNTPαS Diastereomers. (PMID:33988981)
